PPIE
Organism: Homo sapiens

Complexes listed under this subunit:
- PPIE x2 [PDB; PDB:3mdf, PDB:3lpy]